N-(2-(4-bromocinnamylamino)ethyl)-5-isoquinolinesulfonamide
Oryctolagus cuniculus, Comparative Toxicogenomics Database, MeSH C063509

Interactions in context:
- N-(2-(4-bromocinnamylamino)ethyl)-5-isoquinolinesulfonamide inhibits the reaction [EGF protein promotes the reaction [SLC22A8 protein results in increased uptake of estrone sulfate]] (PMID 15238352)
- N-(2-(4-bromocinnamylamino)ethyl)-5-isoquinolinesulfonamide inhibits the reaction [Bucladesine promotes the reaction [SLC22A8 protein results in increased uptake of estrone sulfate]] (PMID 15238352)
- N-(2-(4-bromocinnamylamino)ethyl)-5-isoquinolinesulfonamide inhibits the reaction [Dinoprostone promotes the reaction [SLC22A8 protein results in increased uptake of estrone sulfate]] (PMID 15238352)
